Dihydrothymine (cpd00673) in ModelSEED biochemistry

formula C5H8N2O2, charge 0, mass 128.0; SMILES CC1CNC(=O)NC1=O; InChIKey NBAKTGXDIBVZOO-UHFFFAOYSA-N

Synonyms: 5,6-Dihydro-5-methyluracil; 5,6-Dihydrothymine; 5,6-dihydrothymine; 5-Methyl-5,6-dihydrouracil; 5-methyldihydropyrimidine-2,4(1H,3H)-dione

KEGG C00906; MetaCyc DIHYDRO-THYMINE; ChEBI 27468; BiGG 56dthm

Consumed in:
- NAD + Dihydrothymine <=> NADH + H+ + Thymine (rxn01027, EC 1.3.1.1)
- NADP + Dihydrothymine <=> NADPH + H+ + Thymine (rxn01028, EC 1.3.1.2)
- H2O + Dihydrothymine <=> H+ + 3-Ureidoisobutyrate (rxn02190, EC 3.5.2.2)